A KEGG ortholog group

[Reactions catalysed]
  Geranylgeranyl diphosphate + H2O <=> (13E)-Labda-7,13-dien-15-ol + Diphosphate (R09874)

[Pathways]
  Diterpenoid biosynthesis (map00904)
  Biosynthesis of secondary metabolites (map01110)

[Functional classification]
  Enzymes > 3. Hydrolases > 3.1  Acting on ester bonds > 3.1.7  Diphosphoric-monoester hydrolases > 3.1.7.10  this ortholog

This ortholog is (13E)-labda-7,13-dien-15-ol synthase.
KEGG ortholog K16086
EC: 3.1.7.10

[References]
  Mafu S et al. A novel labda-7,13e-dien-15-ol-producing bifunctional diterpene synthase from Selaginella moellendorffii. Chembiochem 12:1984-7 (2011) doi:10.1002/cbic.201100336
